Organism: Homo sapiens
Source: CellChatDB v2

Ligand -> receptor pairs (+ joins subunits):
PMCH -> MCHR1 (secreted signaling; KEGG: hsa04080)
PMCH -> MERTK (secreted signaling; PMID 30501104)

Ligand-side genes: PMCH (Pro-MCH)
Receptor genes: MCHR1 (Melanin-concentrating hormone receptor 1); MERTK (Tyrosine-protein kinase Mer)

Signalling family: PMCH signalling